L-arginine biosynthesis in Pyrococcus horikoshii (strain ATCC 700860 / DSM 12428 / JCM 9974 / NBRC 100139 / OT-3)

Class: Amino-acid biosynthesis

Member: Putative [LysW]-aminoadipate semialdehyde/glutamate semialdehyde transaminase, gene lysJ (PH1716), UniProt O59401, EC 2.6.1.118, 2.6.1.124
  [amino-group carrier protein]-C-terminal-gamma-(L-lysyl)-L-glutamate + 2-oxoglutarate = [amino-group carrier protein]-C-terminal-N-(1-carboxy-5-oxopentan-1-yl)-L-glutamine + L-glutamate [RHEA:41952]
  [amino-group carrier protein]-C-terminal-gamma-(L-ornithyl)-L-glutamate + 2-oxoglutarate = [amino-group carrier protein]-C-terminal-gamma-(L-glutamyl-5-semialdehyde)-L-glutamate + L-glutamate [RHEA:52672]
  Cofactors: pyridoxal 5'-phosphate
  Location: Cytoplasm
  Evidence for the pathway: by sequence model
Member: Putative [LysW]-lysine/[LysW]-ornithine hydrolase, gene lysK (PH1715), UniProt O59402, EC 3.5.1.130, 3.5.1.132
  [amino-group carrier protein]-C-terminal-gamma-(L-lysyl)-L-glutamate + H2O = [amino-group carrier protein]-C-terminal-L-glutamate + L-lysine [RHEA:48684]
  [amino-group carrier protein]-C-terminal-gamma-(L-ornithyl)-L-glutamate + H2O = [amino-group carrier protein]-C-terminal-L-glutamate + L-ornithine [RHEA:52676]
  Cofactors: Zn(2+), Co(2+)
  Location: Cytoplasm
  Function: Catalyzes the release of L-lysine from [LysW]-gamma-L-lysine and the release of L-ornithine from [LysW]-L-ornithine.
  Evidence for the pathway: by sequence model
Member: Putative [LysW]-L-2-aminoadipate/[LysW]-L-glutamate phosphate reductase, gene lysY (PH1720), UniProt O59397, EC 1.2.1.103, 1.2.1.106
  [amino-group carrier protein]-C-terminal-N-(1-carboxy-5-oxopentan-1-yl)-L-glutamine + phosphate + NADP(+) = [amino-group carrier protein]-C-terminal-N-(1-carboxy-5-phosphooxy-5-oxopentan-1-yl)-L-glutamine + NADPH + H(+) [RHEA:41948]
  [amino-group carrier protein]-C-terminal-gamma-(L-glutamyl-5-semialdehyde)-L-glutamate + phosphate + NADP(+) = [amino-group carrier protein]-C-terminal-gamma-(5-phospho-L-glutamyl)-L-glutamate + NADPH + H(+) [RHEA:52668]
  Location: Cytoplasm
  Function: Involved in both the arginine and lysine biosynthetic pathways.
  Evidence for the pathway: by sequence model
Member: Putative [LysW]-aminoadipate/[LysW]-glutamate kinase, gene lysZ (PH1718), UniProt O59398, EC 2.7.2.17, 2.7.2.19
  [amino-group carrier protein]-C-terminal-N-(1,4-dicarboxybutan-1-yl)-L-glutamine + ATP = [amino-group carrier protein]-C-terminal-N-(1-carboxy-5-phosphooxy-5-oxopentan-1-yl)-L-glutamine + ADP [RHEA:41944]
  [amino-group carrier protein]-C-terminal-gamma-(L-glutamyl)-L-glutamate + ATP = [amino-group carrier protein]-C-terminal-gamma-(5-phospho-L-glutamyl)-L-glutamate + ADP [RHEA:52632]
  Location: Cytoplasm
  Evidence for the pathway: by sequence model

Sub-pathway: L-arginine from L-ornithine and carbamoyl phosphate
Step 1 of 3: Ornithine carbamoyltransferase, gene argF (PH0726), UniProt O58457, EC 2.1.3.3
  carbamoyl phosphate + L-ornithine = L-citrulline + phosphate + H(+) [RHEA:19513]
  Location: Cytoplasm
  Evidence for the pathway: by sequence model
